Pathway figure: The Receptor for Advanced Glycation Endproducts (RAGE) and Mediation of Inflammatory Neurodegeneration
Paper: The Receptor for Advanced Glycation Endproducts (RAGE) and Mediation of Inflammatory Neurodegeneration. Julia Derk, et al. J Alzheimers Dis Parkinsonism. 2018;8(1):421. PMC6293973, F1
Candidate Homo sapiens genes, from OCR of the figure and alias matching: HMGB1, HLA-DRB1, DIAPH1

Caption: Increases in pathological levels and oligomeric forms of RAGE ligands characterize the transition from health and homeostasis to disease- mediating activities in microglia during the progression of AD, PD, ALS and MS. These pathological RAGE ligands promote RAGE-DIAPH1 signaling-induced oxidative stress, cytokine production, gliosis, and inflammation. Inflammatory cell activation further induces increased RAGE and RAGE ligand expression, while decreasing innate detoxifiers, thereby promoting an inflammatory feed-forward loop resulting in strikingly higher degrees of inflammatory gliosis, neuronal stress, BBB dysfunction and, eventually, neuronal death. We posit that activation of the AGE-RAGE-DIAPH1 axis in microglia is an amplifying event and critical final common pathway driving increased cellular stress and inflammation leading to neurodegeneration and the progression of AD, PD, ALS and MS. Abbreviations: AD, Alzheimer’s disease; AGEs, advanced glycation end products; ALS, Amyotrophic lateral sclerosis; BBB, blood-brain barrier; HMGB1, high mobility group box protein 1; MS, Multiple Sclerosis; and PD, Parkinson’s disease.
